Compound: 3-Oxo-N-phenyl-N-(phenylmethyl)butanamide
KEGG compound C14921

## Properties
  Formula: C17H17NO2
  Exact mass: 267.1259
  Mol weight: 267.3224

## Cross-references
  PubChem: 17395919
  ChEBI: 79446
  NIKKAJI: J2.790.718K
